# The Viral Pore-forming Membrane Fusion Protein-4 (VMFP4) Family (TC 1.G.4)

Transporter Classification Database family. Class 1: Channels/Pores; subclass 1.G: Viral Fusion Pores.

Many envelope viruses enter host cells via the endocytotic pathway. The virus is internalized via coated vesicles and transferred to endosomes. Due to the acidic conditions, the envelope of the virus fuses with the endosomal membrane. In Semliki Forest virus (SFV), fusion is mediated by the trimeric type I glycoprotein E1, which is initially complexed with other proteins (i.e., E2 and E3). These dissociate under acidic conditions. E1 has been shown to form pores in both animal cell and E. coli membranes under low pH (pH 6) conditions (Nyfeler et al. 2001). No other viral protein is required for pore formation. E1 (341 aas) is derived from the C-terminal region of the polyprotein of SMV. E1 shows a high degree of sequence identity with homologues from many other viruses.

The 6K proteins of two Alphaviruses, Ross River virus and Barmah Forest virus (derived from polyproteins of about 1250 aas) have been shown to form cation-selective channels in planar lipid bilayers. The purified proteins (of 60 and 58 aas, respectively) gave conductances that varied from 40 to 800 picosiemens, suggesting that they can form channels with a range of oligomeric states (Melton et al. 2002).

The reaction catalyzed by these cation-selective channels is:

ions (in) ⇌ ions (out)